Pathway figure: Crosstalk between the complement system and NLRP3 inflammasome activation
Paper: Complement and inflammasome crosstalk in chronic inflammation. Larisa Janžič, et al. Front Immunol. 2026 Mar 30;17(NA). PMC13070769, F1
Text mining of the figure suggests these Homo sapiens genes: TLR4, NLRP3, NEK7, GSDMD, PTX3, CP

Caption: Schematic representation of the crosstalk between the complement system and NLRP3 inflammasome activation. Engagement of TLR4 triggers NF-κB signaling and induces transcription of pro-IL-1β and pro-IL-18 (Signal 1, green arrows). Binding of immobilized PTX3 to C1q promotes activation of the classical complement pathway. This interaction enhances formation of the C3 and C5 convertases, leading to increased generation of the anaphylatoxins C3a and C5a. These fragments bind to their respective receptors, C3aR and C5aR, on the cell surface, thereby enhancing monocyte priming and activating downstream signaling pathways, including NF-κB, ERK1/2, and PI3K. NF-κB activation further amplifies transcription of NLRP3 and pro-IL-1β, strengthening inflammasome priming. Formation of the MAC and stimulation of the purinergic receptor P2X7R by C3a-induced ATP release can provide Signal 2 (red arrows) for inflammasome activation through K+ efflux, Ca2+ influx, mitochondrial dysfunction (loss of mitochondrial membrane potential, ΔΨm), and increased production of ROS. The NLRP3 inflammasome assembles with the adaptor ASC and pro-caspase-1, resulting in caspase-1 activation. Active caspase-1 processes pro-IL-1β and pro-IL-18 into their mature forms and cleaves GSDMD, whose N-terminal fragment forms membrane pores, leading to pyroptotic cell death and release of IL-1β and IL-18. TLR4, Toll-like receptor 4; PTX3, Pentraxin 3; NLRP3, NOD, Nucleotide-binding oligomerization domain; LRR, leucine-rich repeat; PYD, pyrin domain-containing protein 3; MAC, Membrane attack complex; P2X7R, P2X7 Receptor; ROS, Reactive oxygen species; ASC, Apoptosis-associated speck-like protein containing a caspase recruitment domain; GSDMD, Gasdermin D; GSDMD NT fragments, Gasdermin D N-terminal fragments; NEK7, NIMA-related kinase 7; CP, Classical pathway
